Regulon: SCO4180 regulon
Species: Streptomyces coelicolor A3(2)
Database: Abasy Atlas

Activated targets (1):
- sodN (SCO5254), superoxide dismutase: weak evidence

Repressed targets (4):
- sodF1 (SCO2633), superoxide dismutase [Fe-Zn]: weak evidence
- SCO6451, substrate binding protein: strong evidence
- SCO0999, superoxide dismutase: weak evidence
- SCO3159: weak evidence

Targets with no stated sign (4):
- SCO6452, transport permease protein: weak evidence
- SCO6455, ABC transporter ATP-binding protein: weak evidence
- SCO6454, ABC transporter ATP-binding protein: weak evidence
- SCO6453, transport permease protein: weak evidence
